Organism: Bos taurus
Type: enzyme
General function: Involved in caspase inhibitor activity
Specific function: Multitasking protein that has dual roles in promoting cell proliferation and preventing apoptosis. Component of a chromosome passage protein complex (CPC) which is essential for chromosome alignment and segregation during mitosis and cytokinesis. Acts as an important regulator of the localization of this complex; directs CPC movement to different locations from the inner centromere during prometaphase to midbody during cytokinesis and participates in the organization of the center spindle by associating with polymerized microtubules. Involved in the recruitment of CPC to centromeres during early mitosis via association with histone H3 phosphorylated at 'Thr-3' (H3pT3) during mitosis. The complex with RAN plays a role in mitotic spindle formation by serving as a physical scaffold to help deliver the RAN effector molecule TPX2 to microtubules. May counteract a default induction of apoptosis in G2/M phase. The acetylated form represses STAT3 transactivation of target gene promoters. May play a role in neoplasia. Inhibitor of CASP3 and CASP7.

Associated metabolites
Zinc

Protein: Baculoviral IAP repeat-containing protein 5 (gene BIRC5, UniProt Q6J1J1, BMDBP02499)